Curated chemical-gene interactions, Comparative Toxicogenomics Database
Organism: Mus musculus

Interactions in context:
- NR1I2 protein affects the abundance of the compound (PMID 38971454)

Effects on cell and tissue processes:
- [bisphenol A affects amino acid biosynthetic process] which results in decreased abundance of the compound, in Liver (PMID 31778932)
- [Dextran Sulfate affects amino acid biosynthetic process] which results in decreased abundance of the compound, in Testis (PMID 35093514)
- [Dietary Fats affects amino acid biosynthetic process] which results in decreased abundance of the compound, in Serum (PMID 33070067)
- [endosulfan sulfate affects amino acid biosynthetic process] which results in decreased abundance of the compound, in Serum (PMID 33070067)
- [methylone affects amino acid biosynthetic process] which results in increased abundance of the compound, in Hepatocytes, Cells, Cultured (PMID 31494693)
- [Dextran Sulfate affects amino acid metabolic process] which results in increased abundance of the compound, in Colon (PMID 37385329)
- [Doxorubicin affects amino acid metabolic process] which results in increased abundance of the compound, in Heart (PMID 36100043)
- [lipopolysaccharide, Escherichia coli O111 B4 affects amino acid metabolic process] which results in increased abundance of the compound, in Colon (PMID 38729284)
- [sodium p-perfluorous nonenoxybenzene sulfonate affects amino acid metabolic process] which results in increased abundance of the compound, in Serum (PMID 35377151)
- [Tetrachlorodibenzodioxin affects amino acid metabolic process] which results in increased abundance of the compound, in Serum (PMID 38013089)
- [[Vehicle Emissions results in increased abundance of Particulate Matter] which affects amino acid metabolic process] which results in decreased abundance of the compound, in Myocytes, Cardiac, Cell Line (PMID 36246901)
- [Cisplatin affects L-phenylalanine metabolic process] which affects the abundance of the compound, in Serum (PMID 35447140)
- [Endosulfan affects L-phenylalanine metabolic process] which results in decreased abundance of the compound, in Testis (PMID 30502743)
- [endosulfan sulfate affects L-phenylalanine metabolic process] which results in decreased abundance of the compound, in Testis (PMID 30502743)
- Omeprazole affects the reaction [[Cisplatin affects L-phenylalanine metabolic process] which affects the abundance of the compound], in Serum (PMID 35447140)
- [[Vehicle Emissions results in increased abundance of Particulate Matter] which affects neurotransmitter metabolic process] which results in decreased abundance of the compound, in Frontal Lobe (PMID 38056096)
- [perfluorooctane sulfonic acid affects regulation of cellular amino acid metabolic process] which results in increased abundance of the compound, in Liver (PMID 31926186)
- [diosbulbin B results in increased response to chemical] which results in increased abundance of the compound, in Liver (PMID 32148032)

Compound: Phenylalanine (MeSH D010649)
